EC 3.4.17.21: Glutamate carboxypeptidase II (BRENDA) (part 3 of 8)
Reaction: release of an unsubstituted, C-terminal glutamyl residue, typically from Ac-Asp-Glu or folylpoly-gamma-glutamates

Activators (+):
- dynorphin A (activates glutamate production in the spinal cord); Rattus norvegicus [Long 2005]

Inhibitors (-):
- GCPII inhibitors are attractive candidates for clinical treatment trials in amylotrophic lateral sclerosis; Rattus norvegicus [Ghadge 2003]
- GCPIII enzyme-inhibitor interactions and the architecture of the S1' pocket, overview; Homo sapiens [Hlouchova 2009]
- N-[N-((S)-1,3-dicarboxypropyl)carbamoyl]-S-3-iodo-L-tyrosine, i.e. DCIT, is a potent antagonist of the enzyme activity; Mus musculus, Rattus norvegicus [Guilarte 2005]
- N-acetyl-L-Asp-D-Glu; Rattus norvegicus [Serval 1992, Serval 1990]
- design and synthesis of a series of glutamate-urea-X heterodimeric inhibitors of PSMA, where X is epsilon-N-(o-I, m-I, p-I, p-Br, o-Cl, m-Cl, p-Cl, p-F, H)-benzyl-Lys and epsilon-(p-I, p-Br, p-Cl, p-F, H)-phenylureido-Lys, overview. PSMA binding of the benzyllysine series is significantly affected by the nature of the halogen substituent. The halogen atom has little affect on the binding affinity in the para-substituted phenylureido-Lys series; Homo sapiens [Maresca 2009]
- design of urea-based NAAG peptidase-specific inhibitors, IC50 values of the stereoisomers, inhibition strategies, overview, inhibitors are used in therapy of neurological disorders, overview, construction of a human traumatic brain injury, TBI, to test inhibitor effects, overview; Homo sapiens [Zhou 2005]
- design of urea-based NAAG peptidase-specific inhibitors, inhibition strategies, overview, construction of a stroke rat model and traumatic brain injury, TBI, to test inhibitor effects, overview; Rattus norvegicus [Zhou 2005]
- glutamate receptor antagonists reduce the enzyme activity in vivo, overview; Procambarus clarkii [Urazaev 2005]
- inhibitor in vivo distribution studies in mice bearing either PSMA-positive LNCaP or PSMA-negative PC-3 tumors, overview; Homo sapiens [Lapi 2009]
- not inhibitory are pepstatin, iodoacetamide, amastatin; Rattus norvegicus [Robinson 1987]
- pharmacophore analysis followed by QSAR studies proposes a N-acetyl aspartyl glutamate-analogue as the most potent inhibitor of the enzyme, effective across all the genetic variants of glutamate carboxypeptidase II. This molecule satisfies Lipinski rule of five and rule of three for drug-likeliness. Being a N-acetyl aspartyl glutamate-analogue, this molecule might confer neuroprotection by inhibiting glutamatergic neurotransmission mediated by N-acetylated alpha-linked acidic dipeptidase (NAALADase), a splice variant of glutamate carboxypeptidase II; Homo sapiens [Naushad 2016]
- phosphoramidate peptidomimetic PSMA inhibitors are capable of both cell-surface labeling of prostate cancer cells and intracellular delivery. Use of a PSMA inhibitor-conjugate of pyropheophorbide-a, i.e. Ppa-conjugate 2, for targeted photodynamic therapy to achieve apoptosis in PSMA and LNCaP cells, overview; Homo sapiens [Liu 2009b]
- the androgen receptor negatively regulates the enzyme expression; Homo sapiens, Mus musculus [Ghosh 2004]
- (2S)-2-([[2-(4-[[N-(tert-butoxycarbonyl)glycyl]amino]phenyl)ethoxy](hydroxy)phosphoryl]methyl)pentanedioic acid; Homo sapiens [Ding 2007]
- (2S)-2-([[2-(4-fluorophenyl)ethoxy](hydroxy)phosphoryl]methyl)pentanedioic acid; Homo sapiens [Ding 2007]
- (2S)-2-([hydroxy[2-(4-hydroxyphenyl)ethoxy]phosphoryl]methyl)pentanedioic acid; Homo sapiens [Ding 2007]
- (2S)-2-[([[(1S)-1,3-dicarboxypropyl]amino]carbonyl)amino]pentanedioic acid; Homo sapiens [Kozikowski 2004]
- (2S)-2-[([[(1S)-1-carboxy-2-(4-hydroxyphenyl)ethyl]amino]carbonyl)amino]pentanedioic acid (the inhibitor has the ability to reduce the perception of inflammatory pain); Homo sapiens [Kozikowski 2004]
- (2S)-2-[([[(1S)-1-carboxy-2-phenylethyl]amino]carbonyl)amino]pentanedioic acid; Homo sapiens [Kozikowski 2004]
- (2S)-2-[([[(1S)-1-carboxy-3-(1H-tetrazol-5-yl)propyl]amino]carbonyl)amino]pentanedioic acid; Homo sapiens [Kozikowski 2004]
- (2S)-2-[([[(1S)-1-carboxy-3-(2H-tetrazol-5-yl)propyl]amino]carbonyl)amino]-4-(2H-tetrazol-5-yl)butanoic acid; Homo sapiens [Kozikowski 2004]
- (2S)-2-[([[(1S)-3-carboxy-1-(2H-tetrazol-5-yl)propyl]amino]carbonyl)amino]pentanedioic acid; Homo sapiens [Kozikowski 2004]
- (2S)-2-[([[(S)-carboxy(4-hydroxyphenyl)methyl]amino]carbonyl)amino]pentanedioic acid; Homo sapiens [Kozikowski 2004]
- (2S)-2-[[(2-[4-[(tert-butoxycarbonyl)amino]phenyl]ethoxy)(hydroxy)phosphoryl]methyl]pentanedioic acid; Homo sapiens [Ding 2007]
- (2S)-2-[[([(1S)-1-carboxy-3-[1-(2-cyanoethyl)-1H-tetrazol-5-yl]propyl]amino)carbonyl]amino]pentanedioic acid; Homo sapiens [Kozikowski 2004]
- (2S)-2-[[([(1S)-3-carboxy-1-[2-(2-cyanoethyl)-2H-tetrazol-5-yl]propyl]amino)carbonyl]amino]pentanedioic acid; Homo sapiens [Kozikowski 2004]
- (2S)-2-[[[2-[4-(acetylamino)phenyl]ethoxy](hydroxy)phosphoryl]methyl]pentanedioic acid; Homo sapiens [Ding 2007]
- (2S)-2-[[butyl(hydroxy)phosphorothioyl]amino]pentanedioic acid; Homo sapiens [Rodriguez 2001]
- (2S)-2-[[ethyl(hydroxy)phosphorothioyl]amino]pentanedioic acid; Homo sapiens [Rodriguez 2001]
- (2S)-2-[[hydroxy(2-phenylethoxy)phosphoryl]methyl]pentanedioic acid; Homo sapiens [Ding 2007]
- (2S)-2-[[hydroxy(3-phenylpropoxy)phosphoryl]methyl]pentanedioic acid; Homo sapiens [Ding 2007]
- (2S)-2-[[hydroxy(methyl)phosphorothioyl]amino]pentanedioic acid; Homo sapiens [Rodriguez 2001]
- (2S)-2-[[hydroxy(phenyl)phosphorothioyl]amino]pentanedioic acid; Homo sapiens [Rodriguez 2001]
- (2S)-2-[[hydroxy(phenyl)phosphorothioyl]oxy]pentanedioic acid; Homo sapiens [Rodriguez 2001]
- (2S)-2-[[hydroxy(phenyl)phosphoryl]amino]pentanedioic acid; Homo sapiens [Rodriguez 2001]
- (2S)-2-amino-3-(3,5-dioxo-1,2,4-oxadiazolidin-2-yl)propanoic acid; Homo sapiens, Mus musculus [Knedlik 2017]
- (2S,2'S,4R)-4-benzyl-N,N'-carbonyldiglutamic acid; Homo sapiens [Kozikowski 2004]
- (2S,2'S,4R,4'R)-4,4'-dibenzyl-N,N'-carbonyldiglutamic acid; Homo sapiens [Kozikowski 2004]
- (2S,2'S,4R,4'R)-N,N'-carbonyl-4,4'-dimethyldiglutamic acid; Homo sapiens [Kozikowski 2004]
- (2S,2'S,4S)-N,N'-carbonyl-4-methyldiglutamic acid; Homo sapiens [Kozikowski 2004]
- (2S,2'S,4S,4'S)-N,N'-carbonyl-4,4'-dimethyldiglutamic acid; Homo sapiens [Kozikowski 2004]
- (2S,3'S)-[[(3'-amino-3'-carboxy-propyl)-hydroxyphosphinoyl]methyl]-pentanedioic acid (EPE, a phosphapeptide transition state analog of glutamyl-glutamate); Homo sapiens [Hlouchova 2009]
- (2S,4R)-2-[([[(1S,3R)-1,3-dicarboxybutyl]amino]carbonyl)amino]-4-methylpentanedioic acid; Homo sapiens [Kozikowski 2004]
- (2S,4S)-2-[([[(1S,3S)-1,3-dicarboxybutyl]amino]carbonyl)amino]-4-methylpentanedioic acid; Homo sapiens [Kozikowski 2004]
- (4S)-4-[([[(1S)-3-carboxy-1-(2H-tetrazol-5-yl)propyl]amino]carbonyl)amino]-4-(2H-tetrazol-5-yl)butanoic acid; Homo sapiens [Kozikowski 2004]
- (9S,13S)-1-(3-iodophenyl)-3,11-dioxo-2,4,10,12-tetraazapentadecane-9,13,15-tricarboxylic acid; Homo sapiens [Maresca 2009]
- (R)-2-(3-mercaptopropyl)-pentanedioic acid (antinociceptide effects in the chronic constriction injury model, cell culture model of cerebral ischemia); Rattus norvegicus [Tsukamoto 2005]
- (R)-2-(3-mercaptopropyl)-pentanedioic acid (equally potent as the S-isomer, 0.000085 mM); Homo sapiens [Tsukamoto 2005]
- (R)-2-(hydroxypentafluorophenylmethyl-phosphinoylmethyl)pentanedioic acid (40fold less potent than the S-isomer, IC50: 0.0014 mM); Homo sapiens [Tsukamoto 2005]
- (R)-2-(hydroxypentafluorophenylmethyl-phosphinoylmethyl)pentanedioic acid (neuroprotective effects in the middle cerebral artery occlusion model, cell culture model of cerebral ischemia); Rattus norvegicus [Tsukamoto 2005]
- (R)-2-(phosphonomethyl)-pentanedioic acid; Rattus norvegicus [Tsukamoto 2005]
- (R)-2-(phosphonomethyl)-pentanedioic acid (less potent than the S-isomer, IC50: 0.000030 mM); Homo sapiens [Tsukamoto 2005]
- (S)-2-(3-((R)-1-carboxy-(2-methylthio)ethyl)ureido)pentanedioic acid (DCMC); Homo sapiens [Barinka 2008]
- (S)-2-(3-((R)-1-carboxy-2-(4-fluorobenzylthio)ethyl)ureido)pentanedioic acid (DCFBC); Homo sapiens [Barinka 2008]
- (S)-2-(3-((S)-1-carboxy-(4-iodobenzamido)pentyl)ureido)pentanedioic acid (830fold selectivity compared to glutamate carboxypeptidase III); Homo sapiens [Tykvart 2015]
- (S)-2-(3-((S)-1-carboxy-(4-iodobenzamido)pentyl)ureido)pentanedioic acid (DCIBzL); Homo sapiens [Barinka 2008]
- (S)-2-(3-((S)-1-carboxy-2-(4-hydroxy-3-iodophenyl)ethyl)ureido)pentanedioic acid (DCIT); Homo sapiens [Barinka 2008, Guilarte 2008]
- (S)-2-(3-((S)-1-carboxy-5-(1,2-dicarba-closo-dodecarboranylamido) pentyl)ureido)pentanedioic acid; Homo sapiens [Youn 2015]
- (S)-2-(3-((S)-1-carboxy-5-(2-chlorobenzylamino)pentyl)ureido)pentanedioic acid; Homo sapiens [Maresca 2009]
- (S)-2-(3-((S)-1-carboxy-5-(2-iodobenzylamino)pentyl)ureido)-pentanedioic acid; Homo sapiens [Maresca 2009]
- (S)-2-(3-((S)-1-carboxy-5-(3-(4-bromophenyl)ureido)pentyl)ureido)pentanedioic acid; Homo sapiens [Maresca 2009]
- (S)-2-(3-((S)-1-carboxy-5-(3-(4-chlorophenyl)ureido)pentyl)ureido)pentanedioic acid; Homo sapiens [Maresca 2009]
- (S)-2-(3-((S)-1-carboxy-5-(3-(4-fluorophenyl)ureido)pentyl)ureido)pentanedioic acid; Homo sapiens [Maresca 2009]
- (S)-2-(3-((S)-1-carboxy-5-(3-(4-iodophenyl)ureido)pentyl)ureido)pentanedioic acid; Homo sapiens [Maresca 2009]
- (S)-2-(3-((S)-1-carboxy-5-(3-(4-iodophenyl)ureido)pentyl)ureido)pentanedioic acid (i.e. MIP-1095, the compound shows affinity to and uptake into prostate cancer cells, binding analysis, overview); Homo sapiens [Hillier 2009]
- (S)-2-(3-((S)-1-carboxy-5-(3-chlorobenzylamino)pentyl)ureido)pentanedioic acid; Homo sapiens [Maresca 2009]
- (S)-2-(3-((S)-1-carboxy-5-(3-iodobenzylamino)pentyl)ureido)-pentanedioic acid; Homo sapiens [Maresca 2009]
- (S)-2-(3-((S)-1-carboxy-5-(3-phenylureido)pentyl)ureido)pentanedioic acid; Homo sapiens [Maresca 2009]
- (S)-2-(3-((S)-1-carboxy-5-(4-bromobenzylamino)pentyl)ureido)pentanedioic acid; Homo sapiens [Maresca 2009]
- (S)-2-(3-((S)-1-carboxy-5-(4-chlorobenzylamino)pentyl)ureido)pentanedioic acid; Homo sapiens [Maresca 2009]
- (S)-2-(3-((S)-1-carboxy-5-(4-fluorobenzylamino)pentyl)ureido)pentanedioic acid; Homo sapiens [Maresca 2009]
- (S)-2-(3-((S)-1-carboxy-5-(4-iodobenzylamino)pentyl)ureido)-pentanedioic acid; Homo sapiens [Maresca 2009]
- (S)-2-(3-((S)-1-carboxy-5-(4-iodobenzylamino)pentyl)ureido)pentanedioic acid (i.e. MIP-1072, the compound shows affinity to and uptake into prostate cancer cells, binding analysis, overview); Homo sapiens [Hillier 2009]
- (S)-2-(3-((S)-1-carboxy-5-(4-iodophenylsulfonamido)pentyl)-ureido)pentanedioic acid; Homo sapiens [Maresca 2009]
- (S)-2-(3-((S)-1-carboxy-5-(naphthalen-1-ylmethylamino)pentyl)-ureido)pentanedioic acid; Homo sapiens [Maresca 2009]
- (S)-2-(3-((S)-5-(6-(4-(4-(4-acetylpiperazin-1-yl)phenyl)piperazin-1-yl)-N-(4-bromobenzyl)nicotinamido)-1-carboxypentyl)ureido)-pentanedioic acid (4200fold selectivity compared to glutamate carboxypeptidase III); Homo sapiens [Tykvart 2015]
- (S)-2-(3-((S)-5-(6-(4-(4-(4-acetylpiperazin-1-yl)phenyl)piperazin-1-yl)nicotinamido)-1-carboxypentyl)ureido)pentanedioic acid (1400fold selectivity compared to glutamate carboxypeptidase III); Homo sapiens [Tykvart 2015]
- (S)-2-(3-((S)-5-(benzylamino)-1-carboxypentyl)ureido)pentanedioic acid; Homo sapiens [Maresca 2009]
- (S)-2-(3-((S)-5-(N-(4-bromobenzyl)-6-(4-(4-(4-(4-carboxy-3-(6-hydroxy-3-oxo-3H-xanthen-9-yl)benzoyl)piperazin-1-yl)phenyl)-piperazin-1-yl)nicotinamido)-1-carboxypentyl)ureido)pentanedioic acid (1900fold selectivity compared to glutamate carboxypeptidase III); Homo sapiens [Tykvart 2015]
- (S)-2-(3-((S)-5-(N-(4-bromobenzyl)-6-(4-(4-(4-(41-oxo-45-((3aS,4S,6aR)-2-oxohexahydro-1H-thieno[3,4-d]imidazol-4-yl)-4,7,10,13,16,19,22,25,28,31,34,37-dodecaoxa-40-azapentatetracontan-1-oyl)piperazin-1-yl)phenyl)piperazin-1-yl)nicotinamido)-1-carboxypentyl)ureido)pentanedioic acid (6600fold selectivity compared to glutamate carboxypeptidase III); Homo sapiens [Tykvart 2015]
- (S)-2-(3-((S)-5-amino-1-carboxypentyl)ureido)pentanedioic acid; Homo sapiens [Maresca 2009]
- (S)-2-(3-(4-iodobenzyl)ureido)pentanedioic acid; Homo sapiens [Maresca 2009]
- (S)-2-(3-mercaptopropyl)-pentanedioic acid (antinociceptide effects in the chronic constriction injury model, cell culture model of cerebral ischemia); Rattus norvegicus [Tsukamoto 2005]
- (S)-2-(3-mercaptopropyl)-pentanedioic acid (equally potent as the R-isomer, 0.000067 mM); Homo sapiens [Tsukamoto 2005]
- (S)-2-(hydroxypentafluorophenylmethyl-phosphinoylmethyl)pentanedioic acid (40fold more potent than the R-isomer, IC50: 0.000034 mM); Homo sapiens [Tsukamoto 2005]
- (S)-2-(hydroxypentafluorophenylmethyl-phosphinoylmethyl)pentanedioic acid (neuroprotective effects in the middle cerebral artery occlusion model, cell culture model of cerebral ischemia); Rattus norvegicus [Tsukamoto 2005]
- (S)-2-(phosphonomethyl)-pentanedioic acid; Rattus norvegicus [Tsukamoto 2005]
- (S)-2-(phosphonomethyl)-pentanedioic acid (more potent than the R-isomer, IC50: 0.0000001 mM); Homo sapiens [Tsukamoto 2005]
- (S)-2-[3-((S)-1-carboxy-2-(4-hydroxyphenyl)ethyl)ureido]pentanedioic acid; Homo sapiens [Kozikowski 2004]
- (S)-2-[3-((S)-1-carboxy-2-(4-hydroxyphenyl)ethyl)ureido]pentanedioic acid (i.e. inhibitor ZJ17); Homo sapiens, Rattus norvegicus [Zhou 2005]
- (S)-2-[3-((S)-1-carboxy-2-phenylethyl)ureido]pentanedioic acid; Homo sapiens [Kozikowski 2004]
- (S)-2-[3-((S)-1-carboxy-3-(1H-tetrazol-5-yl)propyl)ureido]pentanedioic acid; Homo sapiens [Kozikowski 2004]
- (S)-2-[3-((S)-1-carboxy-3-(1H-tetrazol-5-yl)propyl)ureido]pentanedioic acid (i.e. inhibitor ZJ38); Homo sapiens, Rattus norvegicus [Zhou 2005]
- (S)-2-[3-((S)-1-carboxy-3-(methylsulfanyl)propyl)ureido]pentanedioic acid (i.e. inhibitor ZJ11); Homo sapiens, Rattus norvegicus [Zhou 2005]
- (S)-2-[3-((S)-1-carboxy-3-[1-(2-cyanoethyl)-1H-tetrazol-5-yl]propyl)ureido]pentanedioic acid; Homo sapiens [Kozikowski 2004]
- (S)-2-[3-((S)-1-carboxy-3-methylbutyl)ureido]pentanedioic acid (i.e. inhibitor ZJ43); Homo sapiens, Rattus norvegicus [Zhou 2005]
- (S)-2-[3-((S)-3-carboxy-1-(1H-tetrazol-5-yl)propyl)ureido]pentanedioic acid; Homo sapiens [Kozikowski 2004]
- (S)-2-[3-((S)-3-carboxy-1-[1-(2-cyanoethyl)-1H-tetrazol-5-yl]propyl)ureido]pentanedioic acid; Homo sapiens [Kozikowski 2004]
- (S)-2-[3-((S)-alpha-carboxy-4-hydroxybenzyl)ureido]pentanedioic acid; Homo sapiens [Kozikowski 2004]
- (S)-2-[3-((S)-alpha-carboxybenzyl)ureido]pentanedioic acid; Homo sapiens [Kozikowski 2004]
- (S)-2-[3-(S)-(1,3-dicarboxypropyl)ureido]pentanedioinc acid; Homo sapiens, Rattus norvegicus [Kozikowski 2004, Zhou 2005]
- (S)-alpha-ethylglutamate (specific group II metabotropic glutamate receptor antagonist, in vivo activity); Procambarus clarkii [Urazaev 2005]
- (S,S)-4,4'-bis[1-(2-cyanoethyl)-1H-tetrazol-5-yl]-2,2'-ureylenedibutyric acid; Homo sapiens [Kozikowski 2004]
- (S,S)-4,4'-bis[1-(2-cyanoethyl)-1H-tetrazol-5-yl]-4,4'-ureylenedibutyric acid; Homo sapiens [Kozikowski 2004]
- (S,S)-4,4'-di-(1H-tetrazol-5-yl)-2,2'-ureylenedibutyric acid; Homo sapiens [Kozikowski 2004]
- (S,S)-4,4'-di-(1H-tetrazol-5-yl)-4,4'-ureylenedibutyric acid; Homo sapiens [Kozikowski 2004]
- (S,S)-N,N'-carbonyl-2,2'-dimethyldiglutamic acid; Homo sapiens [Kozikowski 2004]
- (t-Bu)Cys-PSI[C-O]-Glu (IC50: 29 nM); Rattus norvegicus [Kozikowski 2001]
- (Z)-N-(N-Acetyldehydroaspartyl)-L-Glu; Rattus norvegicus [Subasinghe 1990]
- 1,10-phenanthroline (1 mM, 90% inhibition); Rattus norvegicus [Robinson 1987]
- 2-(2-carboxy-5-mercaptopentyl)benzoic acid (IC50: 1700 nM); Homo sapiens [Majer 2006]
- 2-(3-carbamoylbenzyl)-5-mercaptopentanoic acid (IC50: 2200 nM); Homo sapiens [Majer 2006]
- 2-(3-carboxybenyl)succinic acid (IC50: 0.015 mM); Homo sapiens [Majer 2006]
- 2-(3-cyanobenzyl)-5-mercaptopentanoic acid (IC50: 1800 nM); Homo sapiens [Majer 2006]
- 2-(3-hydroxybenzyl)-3-phosphonopropanoic acid (IC50: 508 nM); Rattus norvegicus [Jackson 2001a]
- 2-(3-mercaptopropyl)-pentanedioic acid (2-MPPA, prevents morphine tolerance without affecting the acute morphine antinociception in vivo); Mus musculus [Kozela 2005]
- 2-(3-mercaptopropyl)-pentanedioic acid (2-MPPA, specific, potent, competitive inhibition, acts neuroprotective in vivo, e.g. in case of ischemic stroke, and provides analgesia); Rattus norvegicus [Thomas 2006]
- 2-(3-mercaptopropyl)-pentanedioic acid (2-MPPA, specific, potent, competitive inhibition, has higher oral bioavailability compared to 2-PMPA, acts neuroprotective in vivo, e.g. in case of ischemic stroke, and provides analgesia); Homo sapiens [Thomas 2006]
- 2-(3-mercaptopropyl)-pentanedioic acid (i.e. 2-MPPA or GPI5693); Homo sapiens, Rattus norvegicus [Zhou 2005]
- 2-(3-mercaptopropyl)-pentanedioic acid (i.e. 2-MPPA, IC50: 90 nM); Homo sapiens [Majer 2006]
- 2-(3-mercaptopropyl)pentanedioic acid (IC50: 90 nM. Orally bioavailable in rats); Rattus norvegicus [Majer 2003]
- 2-(3-mercaptopropyl)pentanedioic acid (in rat liver microsomes, 2-(3-mercaptopropyl)pentanedioic acid is gradually produced from 3-(2-oxotetrahydro-thiopyran-3-yl)propionic acid, a thiolactone derived from the compound. 2-(3-Mercaptopropyl)pentanedioic acid is detected in plasma at concentrations well above its IC50 value for GCPII following oral administration of 3-(2-oxotetrahydro-thiopyran-3-yl)propionic acid in rats); Rattus norvegicus [Ferraris 2014]
- 2-(3-mercaptopropyl)pentanedioic acid (orally bioavailable inhibitor); Rattus norvegicus [Ghadge 2003]
- 2-(3-sulfanylpropyl)pentanedioic acid (i.e. GPI-5693, attenuates cocaine-induced conditioned place preference); Rattus norvegicus [Peng 2010]
- 2-([hydroxy[3-(trifluoromethyl)benzyl]phosphoryl]methyl)pentanedioic acid (IC50: 55 nM); Rattus norvegicus [Jackson 2001a]
- 2-([hydroxy[hydroxy(phenyl)methyl]phosphoryl]methyl)pentanedioic acid (IC50: 55 nM); Rattus norvegicus [Jackson 2001b]
- 2-([hydroxy[hydroxy(pyridin-4-yl)methyl]phosphoryl]methyl)pentanedioic acid (IC50: 10 nM); Rattus norvegicus [Jackson 2001b]
- 2-(phosphonomethyl) pentanedioic acid (inhibitor completely blocks N-acetylaspartylglutamate cleavage activity but not Amyloid-beta degradation); Homo sapiens [Lee 2013a]
- 2-(phosphonomethyl)-4-(5H-tetrazol-5-yl)butanoic acid (IC50: 175 nM); Rattus norvegicus [Jackson 2001b]
- 2-(phosphonomethyl)-pentanedioic acid; Rattus norvegicus [Ajit 2003]
- 2-(phosphonomethyl)-pentanedioic acid (2-PMPA); Homo sapiens, Mus musculus [Kozikowski 2004, Kozela 2005]
- 2-(phosphonomethyl)-pentanedioic acid (2-PMPA, GCPIII IC50: 94 nM, GCPII IC50: 6.74 nM); Mus musculus [Bzdega 2004]
- 2-(phosphonomethyl)-pentanedioic acid (2-PMPA, specific GCPII inhibitor, in vivo activity); Procambarus clarkii [Urazaev 2005]
- 2-(phosphonomethyl)-pentanedioic acid (2-PMPA, specific, potent, competitive inhibition, acts neuroprotective in vivo, e.g. in case of ischemic stroke, and provides analgesia); Homo sapiens, Rattus norvegicus [Thomas 2006]
- 2-(phosphonomethyl)-pentanedioic acid (i.e. 2-PMPA); Homo sapiens, Rattus norvegicus [Mesters 2006, Zhou 2005]
- 2-(phosphonomethyl)-pentanedioic acid (i.e. 2-PMPA, enzyme inhibition protects the rats in vivo against ischemic injury to the brain and spinal cord, and hypoxic and metabolic injury to neuronal cells in culture); Rattus norvegicus [Long 2005]
- 2-(phosphonomethyl)hexanedioic acid (IC50: 185 nM); Rattus norvegicus [Jackson 2001b]
- 2-(phosphonomethyl)hexanoic acid (IC50: 185 nM); Rattus norvegicus [Jackson 2001a]
- 2-(phosphonomethyl)pentandioic acid (10fold selectivity compared to glutamate carboxypeptidase III); Homo sapiens [Tykvart 2015]
- 2-(phosphonomethyl)pentanedioic acid; Homo sapiens, Mus musculus, Rattus norvegicus [Kozikowski 2004, Knedlik 2017, Hicks 2017]
- 2-(phosphonomethyl)pentanedioic acid (2-PMPA); Homo sapiens [Ding 2007]
- 2-(phosphonomethyl)pentanedioic acid (IC50: 0.3 nM); Rattus norvegicus [Jackson 2001b]
- 2-(phosphonomethyl)pentanedioic acid (IC50: 5.1 nM); Rattus norvegicus [Kozikowski 2001]
- 2-(phosphonomethyl)pentanedioic acid (competitive); Homo sapiens [Rojas 2002]
- 2-(phosphonomethyl)pentanedioic acid (completely blocks the NAAG hydrolysis without any effect on amyloid-beta degradation); Homo sapiens [Lee 2013b]
- 2-(phosphonomethyl)pentanedioic acid (i.e. 2-PMPA, a N-acetylated-alpha-linkedacidic dipeptidase inhibitor, attenuates cocaine self-administration and cocaine-induced reinstatement of drug seeking of rats); Rattus norvegicus [Xi 2010]
- 2-(phosphonomethyl)pentanedioic acid (i.e. 2-PMPA, inhibits cocaine-induced behavioural sensitization); Rattus norvegicus [Peng 2010]
- 2-(phosphonomethyl)pentanedioic acid (potent inhibitor, robust neuroprotective efficacy in many neurological disease models); Canis lupus familiaris, Mus musculus [Majer 2016]
- 2-(phosphonomethyl)pentanedioic acid (requires long-term daily dosing); Rattus norvegicus [Ghadge 2003]
- 2-(Phosphonomethyl)pentanoate; Rattus norvegicus [Jackson 1996]
- 2-(phosphonomethyl)succinic acid (IC50: 2200 nM); Rattus norvegicus [Jackson 2001b]
- 2-[(hydroxy[[(4-methoxyphenyl)amino]methyl]phosphoryl)methyl]pentanedioic acid (IC50: 3 nM); Rattus norvegicus [Jackson 2001b]
- 2-[[(2,4-dicarboxybutyl)(hydroxy)phosphoryl]methyl]pentanedioic acid (IC50: 0.5 nM); Rattus norvegicus [Jackson 2001b]
- 2-[[(2-carboxy-3-phenylpropyl)(hydroxy)phosphoryl]methyl]pentanedioic acid (IC50: 2 nM); Rattus norvegicus [Jackson 2001b]
- 2-[[(2-carboxy-4-phenylbutyl)(hydroxy)phosphoryl]methyl]pentanedioic acid (IC50: 2 nM); Rattus norvegicus [Jackson 2001a]
- 2-[[(2-carboxyethyl)(hydroxy)phosphoryl]methyl]pentanedioic acid (IC50: 1 nM); Rattus norvegicus [Jackson 2001a]
- 2-[[(2-carboxypropyl)(hydroxy)phosphoryl]methyl]pentanedioic acid (IC50: 1.5 nM); Rattus norvegicus [Jackson 2001b]
- 2-[[(2-fluorobenzyl)(hydroxy)phosphoryl]methyl]pentanedioic acid (IC50: 156 nM); Rattus norvegicus [Jackson 2001b]
- 2-[[(3,5-difluorobenzyl)(hydroxy)phosphoryl]methyl]pentanedioic acid (IC50: 49 nM); Rattus norvegicus [Jackson 2001b]
- 2-[[(3-aminobenzyl)(hydroxy)phosphoryl]methyl]pentanedioic acid (IC50: 143 nM); Rattus norvegicus [Jackson 2001b]
- 2-[[(3-fluorobenzyl)(hydroxy)phosphoryl]methyl]pentanedioic acid (IC50: 70 nM); Rattus norvegicus [Jackson 2001a]
- 2-[[(4-fluorobenzyl)(hydroxy)phosphoryl]methyl]pentanedioic acid (IC50: 64 nM); Rattus norvegicus [Jackson 2001a]
- 2-[[(anilinomethyl)(hydroxy)phosphoryl]methyl]pentanedioic acid (IC50: 4 nM); Rattus norvegicus [Jackson 2001b]
- 2-[[[(3-fluorophenyl)(hydroxy)methyl](hydroxy)phosphoryl]methyl]pentanedioic acid (IC50: 16 nM); Rattus norvegicus [Jackson 2001b]
- 2-[[[(benzylamino)methyl](hydroxy)phosphoryl]methyl]pentanedioic acid (IC50: 59 nM); Rattus norvegicus [Jackson 2001b]
- 2-[[[3,5-bis(trifluoromethyl)benzyl](hydroxy)phosphoryl]methyl]pentanedioic acid (IC50: 55 nM); Rattus norvegicus [Jackson 2001b]
- 2-[[[3-(benzyloxy)-2-methyl-3-oxopropyl](hydroxy)phosphoryl]methyl]pentanedioic acid (IC50: 95 nM); Rattus norvegicus [Jackson 2001b]
- 2-[[benzyl(hydroxy)phosphoryl]methyl]pentanedioic acid (IC50: 53 nM); Rattus norvegicus [Jackson 2001b]
- 2-[[benzyl(hydroxy)phosphoryl]methyl]pentanedioic acid (IC50: 70 nM); Rattus norvegicus [Jackson 2001a]
- 2-[[hydroxy(2-phenylethyl)phosphoryl]methyl]pentanedioic acid (IC50: 149 nM); Rattus norvegicus [Jackson 2001b]
- 2-[[hydroxy(2-phenylethyl)phosphoryl]methyl]pentanedioic acid (IC50: 150 nM); Rattus norvegicus [Jackson 2001a]
- 2-[[hydroxy(3-nitrobenzyl)phosphoryl]methyl]pentanedioic acid (IC50 59 nM); Rattus norvegicus [Jackson 2001a]
- 2-[[hydroxy(3-phenylpropyl)phosphoryl]methyl]pentanedioic acid (IC50: 230 nM); Rattus norvegicus [Jackson 2001a]
- 2-[[hydroxy(4-methoxybenzyl)phosphoryl]methyl]pentanedioic acid (IC50: 90 nM); Rattus norvegicus [Jackson 2001b]
- 2-[[hydroxy(4-methylbenzyl)phosphoryl]methyl]pentanedioic acid (IC50: 68 nM); Rattus norvegicus [Jackson 2001b]
- 2-[[hydroxy(pentafluorobenzyl)phosphoryl]methyl]pentanedioic acid (IC50: 82 nM. Significantly prevents neurodegeneration in a middle cerebral artery occlusion model of cerebral ischemia. In the chronic constrictive model of neuropathic pain, the inhibitor sifnificantly attenuats the hypersensitivity observed with saline-treated animals); Rattus norvegicus [Jackson 2001b]
- 2-[[hydroxy(phenyl)phosphoryl]methyl]pentanedioic acid (IC50: 2930 nM); Rattus norvegicus [Jackson 2001b]
- 2-[[hydroxy(propyl)phosphoryl]methyl]pentanedioic acid (IC50: 360 nM); Rattus norvegicus [Jackson 2001b]
- 2-[[hydroxy(propyl)phosphoryl]methyl]pentanedioic acid (IC50: 560 nM); Rattus norvegicus [Jackson 2001a]
- 2-amino-3-(3,5-dioxo[1,2,4]oxadiazolidin-2-yl)propionic acid (i.e. quisqualic acid, a glutamate-like inhibitor of GCPIII and GCPII); Homo sapiens [Hlouchova 2009]
- 2-benzyl-3-phosphonopropanoic acid (IC50: 548 nM); Rattus norvegicus [Jackson 2001a, Jackson 2001b]
- 2-benzyl-5-mercaptopentanoic acid (IC50: 1400 nM); Homo sapiens [Majer 2006]
- 2-oxoglutarate (0.1 mM, 46% inhibition); Rattus norvegicus [Robinson 1987]
- 2-phosphonomethyl-pentanedoic acid (2-PMPA); Mus musculus [Han 2009]
- 2-{[2-Carboxy-3-(4-methoxy-phenylamino)-propyl]-hydroxy-phosphinoylmethyl}-pentanedioic acid (IC50: 3 nM); Rattus norvegicus [Jackson 2001a]
- 3-(1-carboxy-4-mercaptobutoxy)benzoic acid (IC50: 14 nM); Homo sapiens [Majer 2006]
- 3-(2-carbamoyl-5-mercaptopentyl)benzoic acid (IC50: 640 nM); Homo sapiens [Majer 2006]
- 3-(2-carboxy-3-hydroxycarbamoylpropyl)benzoic acid (IC50: 0.015 mM); Homo sapiens [Majer 2006]
- 3-(2-carboxy-3-phosphonopropyl)benzoic acid (IC50: 120 nM); Homo sapiens [Majer 2006]
- 3-(2-carboxy-5-mercaptopentyl)benzoic acid (IC50: 15 nM); Homo sapiens [Majer 2006]
- 3-(2-carboxy-5-mercaptopentyl)benzoic acid methyl ester (IC50: 2700 nM); Homo sapiens [Majer 2006]
- 3-(2-carboxy-5-mercaptosulfanylpentyl)benzoic acid (IC50: 0.02 mM); Homo sapiens [Majer 2006]
- 3-(2-carboxy-5-tritylsulfanylpentyl)benzoic acid (IC50: 0.02 mM); Homo sapiens [Majer 2006]

References:
[Robinson 1987] Robinson, M.B.; Blakely, R.D.; Couto, R.; Coyle, J.T. Hydrolysis of the brain dipeptide N-acetyl-L-aspartyl-L-glutamate (1987), J. Biol. Chem., 262, 14498-14506.
[Jackson 1996] Jackson, P.F.; Cole, D.C.; Slusher, B.S.; Stetz, S.L.; Ross, L.E.; Donzanti, B.A.; Trainor, D.A. Design, synthesis and biological activity of a potent inhibitor of the neuropeptidase N-acetylated alpha-linked acidic dipeptidase (1996), J. Med. Chem., 39, 619-622.
[Serval 1992] Serval, V.; Galli, T.; Glowinski, J.; Lavielle, S. In vitro and in vivo inhibition of N-acetyl-L-aspartyl-L-glutamate catabolism by N-acetylated L-glutamate analogs (1992), J. Pharmacol. Exp. Ther., 260, 1093-1100.
[Subasinghe 1990] Subasinghe, N.; Schulte, M.; Chan, M.Y.M.; Roon, R.J.; Koerner, J.F.; Johnson, R.L. Synthesis of acyclic and dehydroaspartic acid analogues of Ac-Asp-Glu-OH and their inhibition of rat brain N-acetylated alpha-linked acidic dipeptidase (NAALA dipeptidase) (1990), J. Med. Chem., 33, 2734-2744.
[Serval 1990] Serval, V.; Barbeito, L.; Pittaluga, A.; Cheramy, A.; Lavielle, S.; Glowinski, J. Competitive inhibition of N-acetylated-alpha-linked acidic dipeptidase activity by N-acetyl-L-aspartyl-beta-linked L-glutamate (1990), J. Neurochem., 55, 39-46.
[Rojas 2002] Rojas, C.; Frazier, S.T.; Flanary, J.; Slusher, B.S. Kinetics and inhibition of glutamate carboxypeptidase II using a microplate assay (2002), Anal. Biochem., 310, 50-54.
[Jackson 2001a] Jackson, P.F.; Slusher, B.S. Design of NAALADase inhibitors: a novel neuroprotective strategy (2001), Curr. Med. Chem., 8, 949-957.
[Ajit 2003] Ajit, G.T.; Corse, A.M.; Coccia, C.F.; Bilak, M.M.; Rothstein, J.D.; Slusher, B.S. NAALADase inhibition protects motor neurons against chronic glutamate toxicity (2003), Eur. J. Pharmacol., 471, 177-184.
[Rodriguez 2001] Rodriguez, C.E.; Lu, H.; Martinez, A.R.; Hu, Y.; Brunelle, A.; Berkman, C.E. Inhibition of glutamate carboxypeptidase II by phosphonamidothionate derivatives of glutamic acid (2001), J. Enzyme Inhib., 16, 359-365.
[Kozikowski 2001] Kozikowski, A.P.; Nan, F.; Conti, P.; Zhang, J.; Ramadan, E.; Bzdega, T.; Wroblewska, B.; Neale, J.H.; Pshenichkin, S.; Wroblewski, J.T. Design of remarkably simple, yet potent urea-based inhibitors of glutamate carboxypeptidase II (NAALADase) (2001), J. Med. Chem., 44, 298-301.
[Jackson 2001b] Jackson, P.F.; Tays, K.L.; Maclin, K.M.; Ko, Y.S.; Li, W.; Vitharana, D.; Tsukamoto, T.; Stoermer, D.; Lu, X.C.; Wozniak, K.; Slusher, B.S. Design and pharmacological activity of phosphinic acid based NAALADase inhibitors (2001), J. Med. Chem., 44, 4170-4175.
[Majer 2003] Majer, P.; Jackson, P.F.; Delahanty, G.; Grella, B.S.; Ko, Y.S.; Li, W.; Liu, Q.; Maclin, K.M.; Polakova, J.; Shaffer, K.A.; Stoermer, D.; Vitharana, D.; Wang, E.Y.; Zakrzewski, A.; Rojas, C.; Slusher, B.S.; Wozniak, K.M.; Burak, E.; Limsakun, T.; Tsukamoto, T. Synthesis and biological evaluation of thiol-based inhibitors of glutamate carboxypeptidase II: discovery of an orally active GCP II inhibitor (2003), J. Med. Chem., 46, 1989-1996.
[Kozikowski 2004] Kozikowski, A.P.; Zhang, J.; Nan, F.; Petukhov, P.A.; Grajkowska, E.; Wroblewski, J.T.; Yamamoto, T.; Bzdega, T.; Wroblewska, B.; Neale, J.H. Synthesis of urea-based inhibitors as active site probes of glutamate carboxypeptidase II: efficacy as analgesic agents (2004), J. Med. Chem., 47, 1729-1738.
[Ghadge 2003] Ghadge, G.D.; Slusher, B.S.; Bodner, A.; Canto, M.D.; Wozniak, K.; Thomas, A.G.; Rojas, C.; Tsukamoto, T.; Majer, P.; Miller, R.J.; Monti, A.L.; Roos, R.P. Glutamate carboxypeptidase II inhibition protects motor neurons from death in familial amyotrophic lateral sclerosis models (2003), Proc. Natl. Acad. Sci. USA, 100, 9554-9559.
[Thomas 2006] Thomas, A.G.; Wozniak, K.M.; Tsukamoto, T.; Calvin, D.; Wu, Y.; Rojas, C.; Vornov, J.; Slusher, B.S. Glutamate carboxypeptidase II (NAALADase) inhibition as a novel therapeutic strategy (2006), Adv. Exp. Med. Biol., 576, 327-37.
[Mesters 2006] Mesters, J.R.; Barinka, C.; Li, W.; Tsukamoto, T.; Majer, P.; Slusher, B.S.; Konvalinka, J.; Hilgenfeld, R. Structure of glutamate carboxypeptidase II, a drug target in neuronal damage and prostate cancer (2006), EMBO J., 25, 1375-1384.
[Long 2005] Long, J.B.; Yourick, D.L.; Slusher, B.S.; Robinson, M.B.; Meyerhoff, J.L. Inhibition of glutamate carboxypeptidase II (NAALADase) protects against dynorphin A-induced ischemic spinal cord injury in rats (2005), Eur. J. Pharmacol., 508, 115-122.
[Ghosh 2004] Ghosh, A.; Heston, W.D. Tumor target prostate specific membrane antigen (PSMA) and its regulation in prostate cancer (2004), J. Cell. Biochem., 91, 528-539.
[Tsukamoto 2005] Tsukamoto, T.; Majer, P.; Vitharana, D.; Ni, C.; Hin, B.; Lu, X.C.; Thomas, A.G.; Wozniak, K.M.; Calvin, D.C.; Wu, Y.; Slusher, B.S.; Scarpetti, D.; Bonneville, G.W. Enantiospecificity of glutamate carboxypeptidase II inhibition (2005), J. Med. Chem., 48, 2319-2324.
[Majer 2006] Majer, P.; Hin, B.; Stoermer, D.; Adams, J.; Xu, W.; Duvall, B.R.; Delahanty, G.; Liu, Q.; Stathis, M.J.; Wozniak, K.M.; Slusher, B.S.; Tsukamoto, T. Structural optimization of thiol-based inhibitors of glutamate carboxypeptidase II by modification of the P1 side chain (2006), J. Med. Chem., 49, 2876-2885.
[Bzdega 2004] Bzdega, T.; Crowe, S.L.; Ramadan, E.R.; Sciarretta, K.H.; Olszewski, R.T.; Ojeifo, O.A.; Rafalski, V.A.; Wroblewska, B.; Neale, J.H. The cloning and characterization of a second brain enzyme with NAAG peptidase activity (2004), J. Neurochem., 89, 627-635.
[Urazaev 2005] Urazaev, A.K.; Grossfeld, R.M.; Lieberman, E.M. Regulation of glutamate carboxypeptidase II hydrolysis of N-acetylaspartylglutamate (NAAG) in crayfish nervous tissue is mediated by glial glutamate and acetylcholine receptors (2005), J. Neurochem., 93, 605-610.
[Zhou 2005] Zhou, J.; Neale, J.H.; Pomper, M.G.; Kozikowski, A.P. NAAG peptidase inhibitors and their potential for diagnosis and therapy (2005), Nat. Rev. Drug Discov., 4, 1015-1026.
[Guilarte 2005] Guilarte, T.R.; McGlothan, J.L.; Foss, C.A.; Zhou, J.; Heston, W.D.; Kozikowski, A.P.; Pomper, M.G. Glutamate carboxypeptidase II levels in rodent brain using [125I]DCIT quantitative autoradiography (2005), Neurosci. Lett., 387, 141-144.
[Kozela 2005] Kozela, E.; Wrobel, M.; Kos, T.; Wojcikowski, J.; Daniel, W.A.; Wozniak, K.M.; Slusher, B.S.; Popik, P. 2-MPPA, a selective glutamate carboxypeptidase II inhibitor, attenuates morphine tolerance but not dependence in C57/Bl mice (2005), Psychopharmacology, 183, 275-284.
[Ding 2007] Ding, P.; Helquist, P.; Miller, M.J. Design, synthesis and pharmacological activity of novel enantiomerically pure phosphonic acid-based NAALADase inhibitors (2007), Org. Biomol. Chem., 5, 826-831.
[Barinka 2008] Barinka, C.; Byun, Y.; Dusich, C.L.; Banerjee, S.R.; Chen, Y.; Castanares, M.; Kozikowski, A.P.; Mease, R.C.; Pomper, M.G.; Lubkowski, J. Interactions between human glutamate carboxypeptidase II and urea-based inhibitors: structural characterization (2008), J. Med. Chem., 51, 7737-7743.
[Guilarte 2008] Guilarte, T.R.; Hammoud, D.A.; McGlothan, J.L.; Caffo, B.S.; Foss, C.A.; Kozikowski, A.P.; Pomper, M.G. Dysregulation of glutamate carboxypeptidase II in psychiatric disease (2008), Schizophr. Res., 99, 324-332.
[Han 2009] Han, L.; Picker, J.D.; Schaevitz, L.R.; Tsai, G.; Feng, J.; Jiang, Z.; Chu, H.C.; Basu, A.C.; Berger-Sweeney, J.; Coyle, J.T. Phenotypic characterization of mice heterozygous for a null mutation of glutamate carboxypeptidase II (2009), Synapse, 63, 625-635.
[Hillier 2009] Hillier, S.M.; Maresca, K.P.; Femia, F.J.; Marquis, J.C.; Foss, C.A.; Nguyen, N.; Zimmerman, C.N.; Barrett, J.A.; Eckelman, W.C.; Pomper, M.G.; Joyal, J.L.; Babich, J.W. Preclinical evaluation of novel glutamate-urea-lysine analogues that target prostate-specific membrane antigen as molecular imaging pharmaceuticals for prostate cancer (2009), Cancer Res., 69, 6932-6940.
[Peng 2010] Peng, X.Q.; Li, J.; Gardner, E.L.; Ashby, C.R.; Thomas, A.; Wozniak, K.; Slusher, B.S.; Xi, Z.X. Oral administration of the NAALADase inhibitor GPI-5693 attenuates cocaine-induced reinstatement of drug-seeking behavior in rats (2010), Eur. J. Pharmacol., 627, 156-161.
[Hlouchova 2009] Hlouchova, K.; Barinka, C.; Konvalinka, J.; Lubkowski, J. Structural insight into the evolutionary and pharmacologic homology of glutamate carboxypeptidases II and III (2009), FEBS J., 276, 4448-4462.
[Maresca 2009] Maresca, K.; Hillier, S.; Femia, F.; Keith, D.; Barone, C.; Joyal, J.; Zimmerman, C.; Kozikowski, A.; Barrett, J.; Eckelman, W.; Babich, J. A series of halogenated heterodimeric inhibitors of prostate specific membrane antigen (PSMA) as radiolabeled probes for targeting prostate cancer (2009), J. Med. Chem., 52, 347-357.
[Xi 2010] Xi, Z.X.; Li, X.; Peng, X.Q.; Li, J.; Chun, L.; Gardner, E.L.; Thomas, A.G.; Slusher, B.S.; Ashby, C.R. Inhibition of NAALADase by 2-PMPA attenuates cocaine-induced relapse in rats: a NAAG-mGluR2/3-mediated mechanism (2010), J. Neurochem., 112, 564-576.
[Lapi 2009] Lapi, S.E.; Wahnishe, H.; Pham, D.; Wu, L.Y.; Nedrow-Byers, J.R.; Liu, T.; Vejdani, K.; VanBrocklin, H.F.; Berkman, C.E.; Jones, E.F. Assessment of an 18F-labeled phosphoramidate peptidomimetic as a new prostate-specific membrane antigen-targeted imaging agent for prostate cancer (2009), J. Nucl. Med., 50, 2042-2048.
[Liu 2009b] Liu, T.; Wu, L.Y.; Choi, J.K.; Berkman, C.E. In vitro targeted photodynamic therapy with a pyropheophorbide - a conjugated inhibitor of prostate-specific membrane antigen (2009), Prostate, 69, 585-594.
[Lee 2013a] Lee, S.; Kim, H.; Cheong, Y.; Kim, M.; Jo, S.; Youn, H.; Park, S. S1 pocket of glutamate carboxypeptidase II: A new binding site for amyloid-beta degradation (2013), Biochem. Biophys. Res. Commun., 438, 765-771.
[Ferraris 2014] Ferraris, D.V.; Majer, P.; Ni, C.; Slusher, C.E.; Rais, R.; Wu, Y.; Wozniak, K.M.; Alt, J.; Rojas, C.; Slusher, B.S.; Tsukamoto, T. delta-Thiolactones as prodrugs of thiol-based glutamate carboxypeptidase II (GCPII) inhibitors (2014), J. Med. Chem., 57, 243-247.
[Lee 2013b] Lee, S.K.; Kim, H.; Cheong, Y.H.; Kim, M.J.; Jo, S.A.; Youn, H.S.; Park, S.I. S1 pocket of glutamate carboxypeptidase II a new binding site for amyloid-beta degradation (2013), Biochem. Biophys. Res. Commun., 438, 765-771 .
[Youn 2015] Youn, S.; Kim, K.; Ptacek, J.; Ok, K.; Novakova, Z.; Kim, Y.; Koo, J.; Barinka, C.; Byun, Y. Carborane-containing urea-based inhibitors of glutamate carboxypeptidase II Synthesis and structural characterization (2015), Bioorg. Med. Chem. Lett., 25, 5232-5236 .
[Knedlik 2017] Knedlik, T.; Vorlova, B.; Navratil, V.; Tykvart, J.; Sedlak, F.; Vaculin, S.; Franek, M.; Sacha, P.; Konvalinka, J. Mouse glutamate carboxypeptidase II (GCPII) has a similar enzyme activity and inhibition profile but a different tissue distribution to human GCPII (2017), FEBS Open Bio, 7, 1362-1378 .
[Tykvart 2015] Tykvart, J.; Schimer, J.; Jankarik, A.; Barinkova, J.; Navratil, V.; Starkova, J.; Sramkova, K.; Konvalinka, J.; Majer, P.; Sacha, P. Design of highly potent urea-based, exosite-binding inhibitors selective for glutamate carboxypeptidase II (2015), J. Med. Chem., 58, 4357-4363 .
[Majer 2016] Majer, P.; Jankarik, A.; Krecmerova, M.; Tichy, T.; Tenora, L.; Wozniak, K.; Wu, Y.; Pommier, E.; Ferraris, D.; Rais, R.; Slusher, B. Discovery of orally available prodrugs of the glutamate carboxypeptidase II (GCPII) inhibitor 2-phosphonomethylpentanedioic acid (2-PMPA) (2016), J. Med. Chem., 59, 2810-2819 .
[Naushad 2016] Naushad, S.M.; Janaki Ramaiah, M.; Stanley, B.A.; Prasanna Lakshmi, S.; Vishnu Priya, J.; Hussain, T.; Alrokayan, S.A.; Kutala, V.K. In silico approaches to identify the potential inhibitors of glutamate carboxypeptidase II (GCPII) for neuroprotection (2016), J. Theor. Biol., 406, 137-142 .
[Hicks 2017] Hicks, C.; Gregg, R.A.; Nayak, S.U.; Cannella, L.A.; Schena, G.J.; Tallarida, C.S.; Reitz, A.B.; Smith, G.R.; Rawls, S.M. Glutamate carboxypeptidase II (GCPII) inhibitor 2-PMPA reduces rewarding effects of the synthetic cathinone MDPV in rats a role for N-acetylaspartylglutamate (NAAG) (2017), Psychopharmacology, 234, 1671-1681 .